Organism: Mycolicibacterium paratuberculosis (strain ATCC BAA-968 / K-10) (Mycobacterium paratuberculosis)

Member: Pup--protein ligase, gene pafA (MAP_1833c), UniProt Q73YX0, EC 6.3.1.19
  ATP + [prokaryotic ubiquitin-like protein]-L-glutamate + [protein]-L-lysine = ADP + phosphate + N(6)-([prokaryotic ubiquitin-like protein]-gamma-L-glutamyl)-[protein]-L-lysine.
  Function: Catalyzes the covalent attachment of the prokaryotic ubiquitin-like protein modifier Pup to the proteasomal substrate proteins, thereby targeting them for proteasomal degradation. This tagging system is termed pupylation. The ligation reaction involves the side-chain carboxylate of the C-terminal glutamate of Pup and the side-chain amino group of a substrate lysine.
  Evidence for the pathway: by sequence model
Member: Proteasome subunit alpha, gene prcA (MAP_1834c), UniProt Q73YW9
  Regulation: The formation of the proteasomal ATPase ARC-20S proteasome complex, likely via the docking of the C-termini of ARC into the intersubunit pockets in the alpha-rings, may trigger opening of the gate for substrate entry. Interconversion between the open-gate and close-gate conformations leads to a dynamic regulation of the 20S proteasome proteolysis activity.
  Location: Cytoplasm
  Function: Component of the proteasome core, a large protease complex with broad specificity involved in protein degradation.
  Evidence for the pathway: by sequence model
Member: Proteasome subunit beta, gene prcB (MAP_1835c), UniProt Q73YW8, EC 3.4.25.1
  Cleavage of peptide bonds with very broad specificity.
  Regulation: The formation of the proteasomal ATPase ARC-20S proteasome complex, likely via the docking of the C-termini of ARC into the intersubunit pockets in the alpha-rings, may trigger opening of the gate for substrate entry. Interconversion between the open-gate and close-gate conformations leads to a dynamic regulation of the 20S proteasome proteolysis activity.
  Location: Cytoplasm
  Evidence for the pathway: by sequence model
Member: Prokaryotic ubiquitin-like protein Pup, gene pup (MAP_1836c), UniProt Q73YW7
  Function: Protein modifier that is covalently attached to lysine residues of substrate proteins, thereby targeting them for proteasomal degradation. The tagging system is termed pupylation.
  Evidence for the pathway: by sequence model

Pathway: proteasomal Pup-dependent pathway (protein degradation) in Mycolicibacterium paratuberculosis (strain ATCC BAA-968 / K-10) (Mycobacterium paratuberculosis).
